Pathway: pyridoxal 5'-phosphate biosynthesis
Organism: Staphylococcus aureus (strain MSSA476)

Class: Cofactor biosynthesis

Member: Pyridoxal 5'-phosphate synthase subunit PdxS, gene pdxS (SAS0476), UniProt Q6GBW9, EC 4.3.3.6
  aldehydo-D-ribose 5-phosphate + D-glyceraldehyde 3-phosphate + L-glutamine = pyridoxal 5'-phosphate + L-glutamate + phosphate + 3 H2O + H(+) [RHEA:31507]
  Function: Catalyzes the formation of pyridoxal 5'-phosphate from ribose 5-phosphate (RBP), glyceraldehyde 3-phosphate (G3P) and ammonia. The ammonia is provided by the PdxT subunit. Can also use ribulose 5-phosphate and dihydroxyacetone phosphate as substrates, resulting from enzyme-catalyzed isomerization of RBP and G3P, respectively.
  Evidence for the pathway: by sequence model
Member: Pyridoxal 5'-phosphate synthase subunit PdxT, gene pdxT (SAS0477), UniProt Q6GBW8, EC 4.3.3.6, 3.5.1.2
  aldehydo-D-ribose 5-phosphate + D-glyceraldehyde 3-phosphate + L-glutamine = pyridoxal 5'-phosphate + L-glutamate + phosphate + 3 H2O + H(+) [RHEA:31507]
  L-glutamine + H2O = L-glutamate + NH4(+) [RHEA:15889]
  Function: Catalyzes the hydrolysis of glutamine to glutamate and ammonia as part of the biosynthesis of pyridoxal 5'-phosphate. The resulting ammonia molecule is channeled to the active site of PdxS.
  Evidence for the pathway: by sequence model
